NLRC3
Organism: Homo sapiens
Identifier: Q7RTR2
Protein name: NLR family CARD domain-containing protein 3

Regulation collected from pathway and interaction resources:
- CREB1 (Cyclic AMP-responsive element-binding protein 1) activates NLRC3 [SPIKE; PMID 20864035]

Intercellular roles and location: intracellular, receptor